Possible Homo sapiens genes, matched automatically to the figure's text: CD36, HK2, G6PD, FASN, GAPDH, ACE, ACLY, MAL, LDHA, CIT, LDHB
Possible Mus musculus genes, matched automatically to the figure's text: Cd36, fa, Hk2, Fasn, Gapdh, Ace, Acly, Mal, Ldha, Cit, Ldhb, Gsi2, Acc

Caption: Metabolic reprogramming in HCC. Glucose enters the cancer cell via glucose transporters 1 and 2 (GLUT1 and GLUT2), and it is mainly used in the glycolytic pathway due to the overexpression of enzymes such as hexokinase 2 (HK2) and hexokinase domain containing 1 (HKDC1), glyceraldehyde-3-phosphate dehydrogenase (GAPDH), and pyruvate kinase 2 (PK2). The glycolytic pathway mainly produces, by the overexpression of lactate dehydrogenase A (LDHA) isoform, lactate (Lac) which is transported outside of the cell mainly throughout the monocarboxylate transporter isoform 4 (MCT4). Fatty acids enter cancer cells thanks to the upregulation of fatty acid translocase CD36. Nevertheless, fatty acid synthesis can also start from acetate (Ace), which is transported in the cell by MCT and converted into acetyl-CoA (Ac-CoA) by the mitochondrial isoform of acetyl-CoA synthase 1 (ACSS1). Moreover, glutamine (Gln) takes part in lipid synthesis after conversion into glutamate by mitochondrial glutaminase enzymes (GLS/GLS2). Glutamate is then converted into α-ketoglutarate (αKG) which can enter the tricarboxylic acid (TCA) cycle. Alternatively, αKG can undergo a reductive carboxylation by which it is transformed in citrate in the mitochondria (red arrow) or in the cytosol. In glutamine-free conditions, pyruvate (Pyr) can be converted into oxaloacetate (OAA) by the anaplerotic reaction catalysed by pyruvate carboxylase (PyC) enzyme. The de novo fatty acids synthesis is increased in cancer cells, and it is associated with a high expression of key enzymes such as acetyl-CoA carboxylase (ACC) and fatty acid synthase (FASN). This latter metabolic pathway is associated to a high production of reducing equivalents in the form of reduced nicotinamide adenine dinucleotide phosphate (NADPH) that is mainly produced in the first reaction of the pentose phosphate pathway (PPP) catalysed by glucose-6-phosphate dehydrogenase (G6PD) and by the malic enzyme (ME).
Paper: Aberrant Metabolism in Hepatocellular Carcinoma Provides Diagnostic and Therapeutic Opportunities. Serena De Matteis, et al. Oxid Med Cell Longev. 2018;2018:7512159. PMC6247426, F1
Pathway figure: Metabolic reprogramming in HCC
